Organism: Hedychium coronarium (White butterfly ginger-lily)

Member: Monoterpene synthase 7, chloroplastic, gene TPS7, UniProt W6HUT3, EC 4.2.3.-, 4.2.3.115, 4.2.3.114, 4.2.3.15, 4.2.3.113
  (2E)-geranyl diphosphate => sabinene + diphosphate [RHEA:68636] PMID:25056927
  (2E)-geranyl diphosphate => terpinolene + diphosphate [RHEA:25500] PMID:25056927
  (2E)-geranyl diphosphate => alpha-pinene + diphosphate [RHEA:25662] PMID:25056927
  (2E)-geranyl diphosphate => beta-pinene + diphosphate [RHEA:25666] PMID:25056927
  (2E)-geranyl diphosphate => beta-myrcene + diphosphate [RHEA:16965] PMID:25056927
  (2E)-geranyl diphosphate => alpha-terpinene + diphosphate [RHEA:32563] PMID:25056927
  (2E)-geranyl diphosphate => beta-phellandrene + diphosphate [RHEA:25504] PMID:25056927
  (2E)-geranyl diphosphate => gamma-terpinene + diphosphate [RHEA:32559] PMID:25056927
  Cofactors: Mg(2+), Mn(2+)
  Location: Plastid, chloroplast
  Evidence for the pathway: experimental (PMID:25056927)
Member: Monoterpene synthase 8, chloroplastic, gene TPS8, UniProt U5PZT6, EC 4.2.3.81, 4.2.3.-, 4.2.3.55, 4.2.3.47, 4.2.3.123, 4.2.3.38, 4.2.3.25, 4.2.3.26
  (2E)-geranyl diphosphate + H2O => (R)-linalool + diphosphate [RHEA:15809] PMID:25056927
  (2E)-geranyl diphosphate + H2O => (S)-linalool + diphosphate [RHEA:24116] PMID:25056927
  (2E,6E)-farnesyl diphosphate => (S)-beta-bisabolene + diphosphate [RHEA:28266] PMID:25056927
  (2E,6E)-farnesyl diphosphate => (E,R)-alpha-bisabolene + diphosphate [RHEA:25436] PMID:25056927
  (2E,6E)-farnesyl diphosphate => (E)-beta-farnesene + diphosphate [RHEA:27425] PMID:25056927
  (2E,6E)-farnesyl diphosphate => beta-sesquiphellandrene + diphosphate [RHEA:32699] PMID:25056927
  (2E,6E)-farnesyl diphosphate => (1S,5S,6R)-alpha-bergamotene + diphosphate [RHEA:31427] PMID:25056927
  Cofactors: Mg(2+), Mn(2+)
  Location: Plastid, chloroplast
  Evidence for the pathway: experimental (PMID:25056927)

Pathway: terpenoid biosynthesis (secondary metabolite biosynthesis) in Hedychium coronarium (White butterfly ginger-lily).
